Pathway figure: Components of the Hippo-YAP signaling pathway
Paper: The Ambivalent Function of YAP in Apoptosis and Cancer. Xianbin Zhang, et al. Int J Mol Sci. 2018 Dec;19(12):3770. PMC6321280, F1
Text mining of the figure suggests these Homo sapiens genes: MST1, LATS1, LATS2, SAV1
Text mining of the figure suggests these Mus musculus genes: Mst1, Lats1, Lats2, Sav1

Caption: Components of the Hippo-YAP signaling pathway. When the pathway is switched “ON” (blue background), activated mammalian sterile 20-like kinases (MST1 and MST2, MST1/2) and Salvador homolog 1 (SAV1) phosphorylate and activate the large tumor suppressor kinases (LATS1 and LATS2, LATS1/2). The activated LATS1/2 and MOB kinase activators 1 (MOB1) phosphorylate yes-associated protein (YAP) or the transcriptional coactivator with PDZ-binding motif (TAZ), leading to YAP/TAZ cytoplasmic retention (inactive) and degradation. When the pathway is switched “OFF” (gray background), YAP/TAZ accumulates in the nucleus and forms complexes with some transcription factors such as TEA domain (TEAD) family transcription factors, runt-related transcription factors (RUNX) and p73. Arrow: Increase.
